ADORA3: pathway-derived functional interactions
Reactome functional interaction network. Organism: Homo sapiens.

ADORA3 is acted on by [catalysis] GRK1, GRK2, GRK3, GRK4, GRK5, GRK6, GRK7.
ADORA3 is functionally linked, without direction, to [same complex, shared input] ARRB1, ARRB2, GNAI1, GNAI2, GNAI3, GNAO1, GNAT3, GNB1, GNG10, GNG12, GNG13, GNG2, GNG3, GNG4, GNG5, GNG7, GNG8, GNGT1, GNGT2.
ADORA3 is inhibited by (-) [inhibition] GPSM1, GPSM3.